PSMA1: innate immunity interactions
Curated in InnateDB. Organism: Homo sapiens.

- APP physically associates with PSMA1 (physical association). protein array, PMID 21832049